Protein: TPD52 (tumor protein D52)
Organism: Homo sapiens
Source: PhosphoSitePlus regulatory sites
Protein type: Calcium-binding; Endoplasmic reticulum
UniProt: P55327

Modified sites with a known effect (3):
- S40 phosphorylation: GNSSPPGsPTLQKFG | function: protein stabilization; molecular association, regulation | process: carcinogenesis, induced; cell motility, induced; cell growth, induced | protein binding: SPOP (disrupted) | note: inhibits ubiquitination | PMID 35194188
- K163 acetylation: SVGSVITkKLEDVKN | function: molecular association, regulation; activity, inhibited | process: carcinogenesis, inhibited; cell growth, inhibited; autophagy, inhibited | protein binding: HSC70 (disrupted) | note: inhibits CMA (chaperone-mediated autophagy ) | PMID 34034634
- S176 phosphorylation: KNSPTFKsFEEKVEN | domain TPD52 | function: activity, induced; molecular association, regulation; intracellular localization | process: cell cycle regulation; exocytosis, induced | protein binding: LAMP1 (induced) | PMID 20032513; 20946871; 23868405
